Organism: Saccharomyces cerevisiae S288C
Source: YMDB

Reactions of these enzymes among the pathway's metabolites:
1. Oxoglutaric acid + Acetyl-CoA + water => Coenzyme A + (2R)-Homocitric acid + hydron; enzyme: Homocitrate synthase, mitochondrial (LYS21), Homocitrate synthase, cytosolic isozyme (LYS20)
2. Acetyl-CoA + water <=> (2R)-Homocitric acid + Coenzyme A; enzyme: Homocitrate synthase, mitochondrial (LYS21)
3. Adenosine triphosphate + L-Aspartic acid => ADP + 4-Phospho-L-aspartic acid; enzyme: Aspartokinase (HOM3)

Proteins:
Saccharopine dehydrogenase [NAD+, L-lysine-forming] (LYS1, YIR034C, P38998); Saccharopine dehydrogenase [NADP+, L-glutamate-forming] (LYS9, YNR050C, P38999); Acetylornithine aminotransferase, mitochondrial (ARG8, YOL140W, P18544); Aspartate-semialdehyde dehydrogenase (HOM2, YDR158W, P13663); Homocitrate synthase, mitochondrial (LYS21, YDL131W, Q12122); Homocitrate synthase, cytosolic isozyme (LYS20, YDL182W, P48570); L-aminoadipate-semialdehyde dehydrogenase (LYS2, YBR115C, P07702); Aspartokinase (HOM3, YER052C, P10869); Homoisocitrate dehydrogenase, mitochondrial (LYS12, YIL094C, P40495); Aromatic amino acid aminotransferase 2 (ARO9, YHR137W, P38840); Aromatic amino acid aminotransferase 1 (ARO8, YGL202W, P53090); Homoaconitase, mitochondrial (LYS4, YDR234W, P49367); Homoserine dehydrogenase (HOM6, YJR139C, P31116)

Metabolites:
Saccharopine; L-aspartic 4-semialdehyde; (2R)-Homocitric acid; L-Homoserine; 4-Phospho-L-aspartic acid; Oxoadipic acid; Homoisocitric acid; Oxoglutaric acid; but-1-ene-1,2,4-tricarboxylic acid; Aminoadipic acid; Acetyl-CoA; L-Lysine; 2-Oxaloglutaric acid; L-Allysine; L-Aspartic acid; L-2-aminoadipate; L-aspartate 4-semialdehyde; 4-phospho-L-aspartate

Pathway: Lysine biosynthesis